Pathway figure: TNF provokes a cholesterol-insensitive processing of SREBP-1
Paper: Tumor Necrosis Factor-α Can Provoke Cleavage and Activation of  Sterol Regulatory Element-binding Protein in Ethanol-exposed Cells via a  Caspase-dependent Pathway That Is Cholesterol  Insensitive. John G. Pastorino, et al. J Biol Chem. 2008 Sep 12;283(37):25638-25649. PMC2533070, F8

Caption: TNF provokes a cholesterol-insensitive processing of SREBP-1 in ethanol-exposed cells that is promoted by caspase-4 or -12 activation, resulting in the inappropriate induction of lipogenic enzymes and consequent accumulation of triglycerides. DISC, death inducing signaling complex.
